Alpha-D-aldose-1-phosphates (cpd22358) in ModelSEED biochemistry

formula HO4PR, charge -1, mass 260.0; SMILES *OP(=O)([O-])O

Synonyms: a beta-L-aldose 1-phosphate; an alpha-D-aldose 1-phosphate

MetaCyc Alpha-D-aldose-1-phosphates

Formed in:
- H2O + ADP-SUGARS <=> AMP + H+ + Alpha-D-aldose-1-phosphates (rxn19078, EC 3.6.1.21)
- H2O + UDP-sugar <=> H+ + UMP + Alpha-D-aldose-1-phosphates (rxn27416, EC 3.6.1.45)
Consumed in:
- Alpha-D-aldose-1-phosphates + Nucleoside-Triphosphates <=> PPi + NDP-hexose (rxn17706, EC 2.7.7.28)
- ADP + Alpha-D-aldose-1-phosphates <=> Phosphate + ADP-Aldoses (rxn17708, EC 2.7.7.36)
- Alpha-D-aldose-1-phosphates + Nucleoside-Diphosphates <=> Phosphate + H+ + NDP-aldose (rxn17709, EC 2.7.7.37)